Pathway figure: Fat-body metabolic pathway profiling
Paper: Hepatic gluconeogenesis and PDK3 upregulation drive cancer cachexia in flies and mice. Ying Liu, et al. Nat Metab. 2025 Apr 16;7(4). PMC12021660, F2
Automatic matches of the figure's words to Homo sapiens gene names (unchecked): CTRL, PGM1, ACLY, PDHB

Caption: The relative expression (Yki versus Ctrl, average log2-transformed fold change) at days 5 (5D) and 8 (8D) of genes involved in glycolysis, gluconeogenesis, glycogenesis, and fatty acid (FA) synthesis. Shared enzymes of glycolysis and gluconeogenesis are shown in grey; upregulation is indicated by green, downregulation is indicated by magenta, and no significant change is indicated in grey (NoC). See also Extended Data Fig. 2
